Protein: FTO (FTO alpha-ketoglutarate dependent dioxygenase)
Species: Homo sapiens
Database: PhosphoSitePlus regulatory sites
Protein type: DEMETHYLASE; Demethylase; EC 1.14.11.-
UniProt: Q9C0B1

Modified sites with a known effect (2):
- T150 phosphorylation: NDYLQIEtIQALEEL | domain FTO_NTD | function: intracellular localization | process: cell cycle regulation; cell growth, inhibited; RNA stability, inhibited | PMID 32268083
- K216 ubiquitylation: PQKMPYLkEEPYFGM | domain FTO_NTD | function: protein degradation | process: carcinogenesis, induced | note: hypoxic tumor microenvironment promotes hypoxic tumor microenvironment promotes CRC metastasis; FTO exerts a tumor suppressive effect | PMID 34218271
